Kinetic measurements of one enzymatic reaction
Homo sapiens: unspecific monooxygenase (EC 1.14.14.1).
  - forward direction; rate law Michaelis-Menten; pH 7.4, 37 °C; concentration(unknown compound) 5e-08 M, concentration(1-(3-Trifluoromethylphenyl)piperazine) 1e-06 to 0.0015 M, Km(1-(3-Trifluoromethylphenyl)piperazine) 0.0001862 ± 3.23e-05 M
  - forward direction; rate law Michaelis-Menten; pH 7.4, 37 °C; concentration(unknown compound) 8e-08 M, concentration(1-(3-Trifluoromethylphenyl)piperazine) 1e-05 to 0.0013 M, Km(1-(3-Trifluoromethylphenyl)piperazine) 0.0004877 ± 9.89e-05 M
  - forward direction; pH 7.4, 37 °C; concentration(1-(3-Trifluoromethylphenyl)piperazine) 1e-06 to 0.0015 M, Km(1-(3-Trifluoromethylphenyl)piperazine) 1.12e-05 ± 1.16e-05 M, concentration(unknown compound) 0.5 mg/ml
Homo sapiens: unspecific monooxygenase (EC 1.14.14.1), CYP2D6 (P10635). Source: Cytochrome P450 dependent metabolism of the new designer drug 1-(3-trifluoromethylphenyl)piperazine (TFMPP). In vivo studies in Wistar and Dark Agouti rats as well as in vitro studies in human liver microsomes (PMID 14698036).
  - forward direction; tissue liver; rate law Michaelis-Menten; pH 7.4, 37 °C; concentration(1-(3-Trifluoromethylphenyl)piperazine) 5e-07 to 0.0006 M, Km(1-(3-Trifluoromethylphenyl)piperazine) 7.8e-06 ± 1.8e-06 M, concentration(unknown compound) 5e-08 M

Reaction: O2 + Reduced flavoprotein + 1-(3-Trifluoromethylphenyl)piperazine <-> H2O + Oxidized flavoprotein + Hydroxy-TFMPP (SABIO-RK)